Pathway figure: CF monocyte-derived macrophages have an attenuated response to extracellular vesicles secreted by airway epithelial cells
Paper: CF monocyte-derived macrophages have an attenuated response to extracellular vesicles secreted by airway epithelial cells. Katja Koeppen, et al. Am J Physiol Lung Cell Mol Physiol. 2021 Apr 1;320(4):L530-L544. PMC8238154, F5
Automatic matches of the figure's words to Homo sapiens gene names (unchecked): IFNG, TGFA, PDGFB

Caption: Differential cytokine secretion by CF MDM versus WT MDM predicts reduced chemoattraction of immune cells in response to EV-PA. Ingenuity Pathway Analysis for all cytokines that were differentially (FDR < 0.05) secreted by CF MDM exposed to CF EV-PA compared with WT MDM exposed to WT EV-PA. Cytokines that are secreted more by CF MDM compared with WT MDM are highlighted in shades of red while cytokines that are secreted less by CF MDM compared to WT MDM are shown in shades of green. Orange is predicted activation of downstream processes and functions, based on the activation status of the detected cytokines, whereas blue denotes predicted repression. Based on the overall cytokine secretion profile of EV-PA exposed CF MDM compared with WT MDM, IPA predicts increased activation of phagocytes but reduced chemotaxis and recruitment of cells. Specifically, the increased secretion of GM-CSF by CF MDM is predicted to result in increased antibody response and decreased T cell activation, whereas the reduced secretion of IP-10, RANTES, and IL-8 is predicted to lead to reduced chemoattraction of T cells, NK cells, dendritic cells, monocytes, and neutrophils. n = 3 donors each for WT and CF MDM exposed to EVs secreted by WT AEC from 4 donors or CF AEC from 3 donors. AEC, airway epithelial cell; CF, cystic fibrosis; EV, extracellular vesicles; EV-PA, EVs secreted by P. aeruginosa-exposed AEC; FDR, false discovery rate; MDM, monocyte-derived macrophages; WT, wild type.
